Reaction: uridine(32) in tRNA (MNXM1089911) + S-adenosyl-L-methionine (MNXM1363767) = 2'-O-methyluridine(32) in tRNA (MNXM1090024) + S-adenosyl-L-homocysteine (MNXM1102167)
Not balanced or not checked.
Compounds:
- uridine(32) in tRNA (MNXM1089911; rheaG:10107)
- S-adenosyl-L-methionine (MNXM1363767; chebi:59789), C15H23N6O5S, charge 1, SMILES C[S+](CC[C@H]([NH3+])C(=O)[O-])C[C@H]1O[C@@H](N2C=NC3=C2N=CN=C3N)[C@H](O)[C@@H]1O
- 2'-O-methyluridine(32) in tRNA (MNXM1090024; rheaG:10290)
- S-adenosyl-L-homocysteine (MNXM1102167; chebi:57856), C14H20N6O5S, charge 0, SMILES NC1=NC=NC2=C1N=CN2[C@@H]1O[C@H](CSCC[C@H]([NH3+])C(=O)[O-])[C@@H](O)[C@H]1O

The same reaction in each source database:
- Rhea: uridine(32) in tRNA + S-adenosyl-L-methionine = 2'-O-methyluridine(32) in tRNA + S-adenosyl-L-homocysteine + H(+)

Names: tRNA (cytidine(32)/uridine(32)-2'-O)-methyltransferase
EC numbers: 2.1.1.200 (tRNA (cytidine(32)/uridine(32)-2'-O)-methyltransferase)
Source identifiers: Rhea 42936
MetaNetX MNXR168246
